# yybP-ykoY regulon

Organism: Enterobacter sp. 638
Source: RegPrecise 3
Regulator type: RNA regulatory element
Size: 2 genes in 2 operons
Method: comparative genomics reconstruction; positions are relative to the first gene's start codon

Regulated operons:
Operon ykoY
  Element: TTACCTGCAAAGGGG... at -362 (score 67.9)
  ykoY (Ent638_3543): Membrane protein TerC, possibly involved in tellurium resistance
Operon COG1971
  Element: GCGCCGTCGTTGGGG... at -162 (score 51.9)
  COG1971 (Ent638_2390): Putative membrane protein, COG1971

Regulator family: RF00080
Regulog: yybP-ykoY - Enterobacteriales
